MDK (midkine (neurite growth-promoting factor 2))
Signalling relations curated in SPIKE. Organism: Homo sapiens.

Upstream: RARA regulates (effect not stated) MDK by transcription regulation [Balmer 2005, PMID 16081280]
Interacts with: LRP1 (IP) [PMID 16713569]; SDC1 (IP) [PMID 16713569]; SDC4 (IP) [PMID 16713569]; SDC3 (IP) [PMID 16713569]; STAT1 (IP) [PMID 16713569]; TGM1 (IP) [PMID 16713569]; NUCLEOLIN (IP) [PMID 16713569]; UBQLN4 (IP) [PMID 16713569]; LRP2 (IP) [PMID 16713569]; RPL18A (IP) [PMID 16169070, 16713569]; PTPRZ1 (IP) [PMID 16713569]; PTPRB (IP) [PMID 16713569]; JAK1 (IP) [PMID 16713569]; JAK2 (IP) [PMID 16713569]